Organism: Cupriavidus taiwanensis (strain DSM 17343 / BCRC 17206 / CCUG 44338 / CIP 107171 / LMG 19424 / R1) (Ralstonia taiwanensis (strain LMG 19424))

Sub-pathway: CMP-3-deoxy-D-manno-octulosonate from 3-deoxy-D-manno-octulosonate and CTP
Step 1 of 1: 3-deoxy-manno-octulosonate cytidylyltransferase, gene kdsB (RALTA_A0560), UniProt B3R0X8, EC 2.7.7.38
  3-deoxy-alpha-D-manno-oct-2-ulosonate + CTP = CMP-3-deoxy-beta-D-manno-octulosonate + diphosphate [RHEA:23448]
  Location: Cytoplasm
  Function: Activates KDO (a required 8-carbon sugar) for incorporation into bacterial lipopolysaccharide in Gram-negative bacteria.
  Evidence for the pathway: by sequence model

Pathway: CMP-3-deoxy-D-manno-octulosonate biosynthesis (nucleotide-sugar biosynthesis) in Cupriavidus taiwanensis (strain DSM 17343 / BCRC 17206 / CCUG 44338 / CIP 107171 / LMG 19424 / R1) (Ralstonia taiwanensis (strain LMG 19424)).
